cg1704 regulon
Corynebacterium glutamicum ATCC 13032, Abasy Atlas

Repressed targets (5):
- arsB2 (cg0318), heavy metal resistance membrane protein: strong evidence
- acr3 (cg1705), arsenite efflux pump ACR3 or related permease: strong evidence
- arsC1 (cg1706), low molecular weight phosphotyrosine protein phosphatase: strong evidence
- arsC2 (cg0319), arsenate reductase: strong evidence
- cg1707, low molecular weight phosphotyrosine protein phosphatase: strong evidence
